NtrC - Ralstonia
Ralstonia, RegPrecise 3

Biological process: Nitrogen assimilation
Effector: Phosphorylated NtrB, signal histidine kinase
Regulator family: Fis
Regulator type: Transcription factor
Regulation mode: activator (repressor)
Genomes: Cupriavidus taiwanensis (10 genes); Ralstonia eutropha JMP134 (15 genes); Ralstonia metallidurans CH34 (15 genes); Ralstonia solanacearum GMI1000 (14 genes); Ralstonia eutropha H16 (10 genes); Ralstonia pickettii 12J (10 genes)
Most common sites: CGCGCCATTTTGGCGCA, CGCACCGTTATGGTGTT, TGCACCACAAGGGGGCG, CGCACTAATGCGGTGCG, TGCACCATGATGGTGTT, CGCACCAAAAAGCAGCG

Regulated gene orthologs, most conserved first:
- ntrZ (Conserved hypothetical signal peptide protein): 6 of 6 genomes (RALTA_A1879, Reut_A2056, Rmet_2061, RS02776, H16_A2334, Rpic_1087)
- ntrB (Nitrogen regulation protein NR(II) (EC 2.7.3.-)): 6 of 6 genomes (RALTA_A1878, Reut_A2055, Rmet_2060, RSc1260, H16_A2333, Rpic_1088)
- ntrC (Nitrogen regulation protein NR(I), Fis family): 6 of 6 genomes (RALTA_A1877, Reut_A2054, Rmet_2059, RSc1261, H16_A2332, Rpic_1089)
- glnA (Glutamine synthetase type I (EC 6.3.1.2)): 6 of 6 genomes (RALTA_A1880, Reut_A2057, Rmet_2062, RSc1258, H16_A2335, Rpic_1086)
- amtB (Ammonium transporter): 5 of 6 genomes (RALTA_B1139, Reut_B4038, Rmet_4750, H16_B1234, Rpic_0087)
- dppA (Dipeptide ABC transporter, substrate-binding component): 5 of 6 genomes (RALTA_A2753, Reut_A3006, Rmet_3158, RSc2870, H16_A3298)
- dppB (Dipeptide ABC transporter, permease component 1): 5 of 6 genomes (RALTA_A2752, Reut_A3005, Rmet_3157, RSc2869, H16_A3297)
- dppC (Dipeptide ABC transporter, permease component 2): 5 of 6 genomes (RALTA_A2751, Reut_A3004, Rmet_3156, RSc2868, H16_A3296)
- dppD (Dipeptide ABC transporter, ATP-binding component 1): 5 of 6 genomes (RALTA_A2750, Reut_A3003, Rmet_3155, RSc2867, H16_A3295)
- dppF (Dipeptide ABC transporter, ATP-binding component 2): 5 of 6 genomes (RALTA_A2749, Reut_A3002, Rmet_3154, RSc2866, H16_A3294)
- narK (Nitrate/nitrite antiporter): 4 of 6 genomes (Reut_B4859, Rmet_4817, RS03167, Rpic_4163)
- nasD (Nitrite reductase, large subunit (EC 1.7.1.4)): 4 of 6 genomes (Reut_B4860, Rmet_4818, RSp1222, Rpic_4164)
- nasE (Nitrite reductase, small subunit (EC 1.7.1.4)): 4 of 6 genomes (Reut_B4861, Rmet_4819, RSp1221, Rpic_4165)
- nasB (Assimilatory nitrate reductase, small subunit (EC:1.7.99.4)): 4 of 6 genomes (Reut_B4862, Rmet_4820, RS03164, Rpic_4166)
- nasA (Assimilatory nitrate reductase, large subunit (EC:1.7.99.4)): 4 of 6 genomes (Reut_B4863, Rmet_4821, RSp1219, Rpic_4167)
